CHRFAM7A (Homo sapiens): relations recorded in Comparative Toxicogenomics Database

CHRFAM7A is affected by 4,4'-sulfonyldiphenol [PMID 30616060]; benzo[a]pyrene [PMID 27901495]; dinophysistoxin 1 [PMID 28939011]; doxorubicin [PMID 29803840]; trichostatin A [PMID 24935251]; urethane [PMID 28818685]; valproic acid [PMID 29154799].